Relations of Homo sapiens HIPK3 in HumanCyc, through Pathway Commons
These relations were computed from reaction records, so a cited paper may support only one of the underlying steps.

HIPK3 catalyses a step that follows the step catalysed by OGA [PMID 11788610].